Tetrahydrofolate interconversion in Sulfurimonas denitrificans (strain ATCC 33889 / DSM 1251) (Thiomicrospira denitrificans (strain ATCC 33889 / DSM 1251))

Class: One-carbon metabolism

Member: Bifunctional protein FolD, gene folD (Suden_1113), UniProt Q30RJ0, EC 1.5.1.5, 3.5.4.9
  (6R)-5,10-methylene-5,6,7,8-tetrahydrofolate + NADP(+) = (6R)-5,10-methenyltetrahydrofolate + NADPH [RHEA:22812]
  (6R)-5,10-methenyltetrahydrofolate + H2O = (6R)-10-formyltetrahydrofolate + H(+) [RHEA:23700]
  Evidence for the pathway: by sequence model
Member: Serine hydroxymethyltransferase 1, gene glyA1 (Suden_1274), UniProt Q30R29, EC 2.1.2.1
  (6R)-5,10-methylene-5,6,7,8-tetrahydrofolate + glycine + H2O = (6S)-5,6,7,8-tetrahydrofolate + L-serine [RHEA:15481]
  Cofactors: pyridoxal 5'-phosphate
  Location: Cytoplasm
  Function: Catalyzes the reversible interconversion of serine and glycine with tetrahydrofolate (THF) serving as the one-carbon carrier. This reaction serves as the major source of one-carbon groups required for the biosynthesis of purines, thymidylate, methionine, and other important biomolecules. Also exhibits THF-independent aldolase activity toward beta-hydroxyamino acids, producing glycine and aldehydes, via a retro-aldol mechanism.
  Evidence for the pathway: by sequence model
Member: Serine hydroxymethyltransferase 2, gene glyA2 (Suden_1947), UniProt Q30P60, EC 2.1.2.1
  (6R)-5,10-methylene-5,6,7,8-tetrahydrofolate + glycine + H2O = (6S)-5,6,7,8-tetrahydrofolate + L-serine [RHEA:15481]
  Cofactors: pyridoxal 5'-phosphate
  Location: Cytoplasm
  Function: Catalyzes the reversible interconversion of serine and glycine with tetrahydrofolate (THF) serving as the one-carbon carrier. This reaction serves as the major source of one-carbon groups required for the biosynthesis of purines, thymidylate, methionine, and other important biomolecules. Also exhibits THF-independent aldolase activity toward beta-hydroxyamino acids, producing glycine and aldehydes, via a retro-aldol mechanism.
  Evidence for the pathway: by sequence model
